H3K4-unmet (Histone H3 lysine 4 unmethylated)
Signalling relations curated in SPIKE. Organism: Homo sapiens.

- Member of: H3 (complex)
- Upstream: SMYD2 activates (+) the regulation of H3K4-met by H3K4-unmet by methylation, acting on H3K4-unmet [Abu-Farha 2008, PMID 18065756]
- Upstream: SMYD3 activates (+) the regulation of H3K4-met by H3K4-unmet by methylation, acting on H3K4-unmet [Wu 2010, PMID 20084102]
- Upstream: H3K4-met activates (+) H3K4-unmet. Unreal regulation im the aim for map creation
- Upstream: SETD1A activates (+) the regulation of H3K4-met by H3K4-unmet by methylation, acting on H3K4-unmet [Eissenberg 2010, PMID 19703438]
- Upstream: SETD1B activates (+) the regulation of H3K4-met by H3K4-unmet by methylation, acting on H3K4-unmet [Lee 2007, PMID 17355966]
- Upstream: SETD1-COMPASS activates (+) the regulation of H3K4-met by H3K4-unmet by methylation, acting on H3K4-unmet [Eissenberg 2010, PMID 19703438]
- Upstream: MLL1/2-COMPASS activates (+) the regulation of H3K4-met by H3K4-unmet by methylation, acting on H3K4-unmet [Eissenberg 2010, PMID 19703438]
- Upstream: MLLs activates (+) the regulation of H3K4-met by H3K4-unmet by methylation, acting on H3K4-unmet [Eissenberg 2010, PMID 19703438]
- Upstream: SETD7 activates (+) the regulation of H3K4-met by H3K4-unmet by methylation, acting on H3K4-unmet [Eissenberg 2010, PMID 19703438]
- Upstream: MLL3/4-COMPASS activates (+) the regulation of H3K4-met by H3K4-unmet by methylation, acting on H3K4-unmet [Eissenberg 2010, PMID 19703438]
- Upstream: NSD3 activates (+) the regulation of H3K4-met by H3K4-unmet by methylation, acting on H3K4-unmet [Kim 2006, PMID 16682010]
- Upstream: PRDM9 activates (+) the regulation of H3K4-met by H3K4-unmet by methylation, acting on H3K4-unmet [Wu 2010, PMID 20084102]
- Upstream: ASH1L activates (+) the regulation of H3K4-met by H3K4-unmet by methylation, acting on H3K4-unmet [Wu 2010, PMID 20084102]
- Upstream: SETMAR activates (+) the regulation of H3K4-met by H3K4-unmet by methylation, acting on H3K4-unmet [Williamson 2008, PMID 18790802] [Wu 2010, PMID 20084102]
- Downstream: H3K4-unmet activates (+) H3K4-met. Unreal regulation im the aim for map creation